Pathway: brassinosteroid biosynthesis
Organism: Brachypodium distachyon (Purple false brome) (Trachynia distachya)

Class: Plant hormone biosynthesis

Member: Cytochrome P450 85A1, gene CYP85A1 (BRADI_1g15030v3), UniProt I1GQE7, EC 1.14.14.-
  6-deoxoteasterone + reduced [NADPH--hemoprotein reductase] + O2 => 6alpha-hydroxyteasterone + oxidized [NADPH--hemoprotein reductase] + H2O + H(+) [RHEA:69959] PMID:32146811
  6alpha-hydroxytyphasterol + reduced [NADPH--hemoprotein reductase] + O2 => teasterone + oxidized [NADPH--hemoprotein reductase] + 2 H2O + H(+) [RHEA:69963] PMID:32146811
  3-dehydro-6-deoxoteasterone + reduced [NADPH--hemoprotein reductase] + O2 => 3-dehydro-6alpha-hydroxyteasterone + oxidized [NADPH--hemoprotein reductase] + H2O + H(+) [RHEA:69947] PMID:32146811
  3-dehydro-6alpha-hydroxyteasterone + reduced [NADPH--hemoprotein reductase] + O2 => 3-dehydroteasterone + oxidized [NADPH--hemoprotein reductase] + 2 H2O + H(+) [RHEA:69951] PMID:32146811
  6-deoxotyphasterol + reduced [NADPH--hemoprotein reductase] + O2 => 6alpha-hydroxytyphasterol + oxidized [NADPH--hemoprotein reductase] + H2O + H(+) [RHEA:69939] PMID:32146811
  6alpha-hydroxytyphasterol + reduced [NADPH--hemoprotein reductase] + O2 => typhasterol + oxidized [NADPH--hemoprotein reductase] + 2 H2O + H(+) [RHEA:69943] PMID:32146811
  6-deoxocastasterone + reduced [NADPH--hemoprotein reductase] + O2 => 6alpha-hydroxycastasterone + oxidized [NADPH--hemoprotein reductase] + H2O + H(+) [RHEA:69875] PMID:32146811
  6alpha-hydroxycastasterone + reduced [NADPH--hemoprotein reductase] + O2 => castasterone + oxidized [NADPH--hemoprotein reductase] + 2 H2O + H(+) [RHEA:69879] PMID:32146811
  3-dehydro-6-deoxoteasterone + 2 reduced [NADPH--hemoprotein reductase] + 2 O2 => 3-dehydroteasterone + 2 oxidized [NADPH--hemoprotein reductase] + 3 H2O + 2 H(+) [RHEA:70039] PMID:32146811
  6-deoxocastasterone + 2 reduced [NADPH--hemoprotein reductase] + 2 O2 => castasterone + 2 oxidized [NADPH--hemoprotein reductase] + 3 H2O + 2 H(+) [RHEA:70031] PMID:32146811
  6-deoxoteasterone + 2 reduced [NADPH--hemoprotein reductase] + 2 O2 => teasterone + 2 oxidized [NADPH--hemoprotein reductase] + 3 H2O + 2 H(+) [RHEA:70043] PMID:32146811
  6-deoxotyphasterol + 2 reduced [NADPH--hemoprotein reductase] + 2 O2 => typhasterol + 2 oxidized [NADPH--hemoprotein reductase] + 3 H2O + 2 H(+) [RHEA:70035] PMID:32146811
  Cofactors: heme
  Location: Membrane; Single-pass membrane protein
  Evidence for the pathway: experimental (PMID:32146811)
Member: 3beta,22alpha-dihydroxysteroid 3-dehydrogenase, gene CYP90A1 (BRADI_4g43110v3), UniProt I1IUJ6, EC 1.14.19.79
  (22S)-22-hydroxycampesterol + reduced [NADPH--hemoprotein reductase] + O2 => (22S)-22-hydroxycampest-4-en-3-one + oxidized [NADPH--hemoprotein reductase] + 2 H2O + H(+) [RHEA:69971] PMID:32146811
  6-deoxoteasterone + reduced [NADPH--hemoprotein reductase] + O2 => 3-dehydro-6-deoxoteasterone + oxidized [NADPH--hemoprotein reductase] + 2 H2O + H(+) [RHEA:69983] PMID:32146811
  Cofactors: heme
  Location: Membrane; Single-pass membrane protein
  Evidence for the pathway: experimental (PMID:32146811)
Member: Steroid (22S)-hydroxylase, gene CYP90B1 (BRADI_1g69040v3), UniProt I1H7R8, EC 1.14.14.178
  a C27-steroid + reduced [NADPH--hemoprotein reductase] + O2 => a (22S)-22-hydroxy C27-steroid + oxidized [NADPH--hemoprotein reductase] + H2O + H(+) [RHEA:70059] PMID:32146811
  a C28-steroid + reduced [NADPH--hemoprotein reductase] + O2 => a (22S)-22-hydroxy C28-steroid + oxidized [NADPH--hemoprotein reductase] + H2O + H(+) [RHEA:70063] PMID:32146811
  campesterol + reduced [NADPH--hemoprotein reductase] + O2 => (22S)-22-hydroxycampesterol + oxidized [NADPH--hemoprotein reductase] + H2O + H(+) [RHEA:69835] PMID:32146811
  campestanol + reduced [NADPH--hemoprotein reductase] + O2 => 6-deoxycathasterone + oxidized [NADPH--hemoprotein reductase] + H2O + H(+) [RHEA:69831] PMID:32146811
  Cofactors: heme
  Location: Membrane; Single-pass membrane protein
  Function: Involved in reduction steps of the biosynthesis of plant campesterol-derivative steroids, ending to castasterone (CS) but missing brassinolide (BL) (PubMed:32146811). Catalyzes the conversion of campesterol (CR) to (22S)-22-hydroxycampesterol (22-OHCR, 22-hydroxyCR) and of campestanol (CN) to 6-deoxycathasterone (6-deoxoCT) (PubMed:32146811).
  Evidence for the pathway: experimental (PMID:32146811)
Member: Cytochrome P450 90D2, gene CYP90D2 (BRADI_2g33050v3), UniProt I1HL09, EC 1.14.14.147, 1.14.14.-
  3-epi-6-deoxocathasterone + reduced [NADPH--hemoprotein reductase] + O2 => 6-deoxotyphasterol + oxidized [NADPH--hemoprotein reductase] + H2O + H(+) [RHEA:27321] PMID:32146811
  (22S,24R)-22-hydroxy-5alpha-ergostan-3-one + reduced [NADPH--hemoprotein reductase] + O2 => 3-dehydro-6-deoxoteasterone + oxidized [NADPH--hemoprotein reductase] + H2O + H(+) [RHEA:27325] PMID:32146811
  6-deoxycathasterone + reduced [NADPH--hemoprotein reductase] + O2 => 6-deoxoteasterone + oxidized [NADPH--hemoprotein reductase] + H2O + H(+) [RHEA:69811] PMID:32146811
  Cofactors: heme
  Location: Membrane; Single-pass membrane protein
  Function: Involved in reduction steps of the biosynthesis of plant campesterol-derivative steroids, ending to castasterone (CS) but missing brassinolide (BL) (PubMed:32146811). Catalyzes the conversion of (22S,24R)-22-hydroxy-5alpha-ergostan-3-one (22-hydroxy-campesta-3-one, 22-OH-3-one) to 3-dehydro-6-deoxoteasterone (6-deoxo3DT, 6-deoxo-3-DHT), 3-epi-6-deoxocathasterone (3-epi-6-deoxoCT) to 6-deoxotyphasterol (6-deoxoTY) and of 6-deoxocathasterone (6-deoxoCT) to 6-deoxoteasterone (6-deoxoTE) (PubMed:32146811).
  Evidence for the pathway: experimental (PMID:32146811)
Member: Protein DEETIOLATED 2, gene DET2 (BRADI_2g55110v3), UniProt I1HTF7, EC 1.3.1.22
  a 3-oxo-5alpha-steroid + NADP(+) = a 3-oxo-Delta(4)-steroid + NADPH + H(+) [RHEA:54384] PMID:32146811
  campest-4-en-3-one + NADPH + H(+) => 5alpha-campestan-3-one + NADP(+) [RHEA:54416] PMID:32146811
  (22S)-22-hydroxycampest-4-en-3-one + NADPH + H(+) => (22S,24R)-22-hydroxy-5alpha-ergostan-3-one + NADP(+) [RHEA:69987] PMID:32146811
  Location: Membrane; Multi-pass membrane protein
  Function: Involved in reduction steps of the biosynthesis of plant campesterol-derivative steroids, ending to castasterone (CS) but missing brassinolide (BL) (PubMed:32146811). Catalyzes the conversion of campest-4-en-3-one (campesta-4-en-3-one, 4-en-3-one) to campest-3-one (campesta-3-one, 3-one) and of (22S,24R)-22-hydroxyergost-4-en-3-one (22-hydroxy-campesta-4-en-3-one, 22-OH-4-en-3-one) to (22S,24R)-22-hydroxy-5alpha-ergostan-3-one (22-hydroxy-campesta-3-one, 22-OH-3-one) (PubMed:32146811).
  Evidence for the pathway: experimental (PMID:32146811)
